Curated chemical-gene interactions, Comparative Toxicogenomics Database
Organism: Homo sapiens

The compound results in decreased expression of mRNA:
- ADAMTS1, ADM2, ANG, ARAP2, BICC1, BTG1, CCBE1, CDH1, CDK14, CHRDL1, CLDN3, COL18A1, CTNNB1, CXCR4, DSC2, EPCAM, EPS8L1, ERBB2, F11R, FBLN1, FGF9, FLT4, FOXO4, GDF6, HLA-DPB1, ID2, IL15, IL18, IRF6, ITGA1, LLGL2, LUM, MMP2, MYO5C, NDRG1, NF1, OAS1, PDPN, PKN1, PLXND1, PMP22, PPFIBP2, PPL, PYCARD, SEMA3E, SLC37A1, SPINT1, SPOCK3, STAT1, SULF1, SYNE1, TCF4, THBS2, TJP3, TNFSF12, TOM1L1, TP53, VAMP8, ZEB2 (PMID 34036453)
- CXCL8 (PMID 23724284)

The compound results in increased expression of mRNA:
- ABI3BP, ADGRA2, APOE, AREG, BMP4, BMPER, BNC2, CAV1, CD24, COL5A2, CYP1B1, EREG, ETV4, FBLN5, FGF2, FGFR2, FST, GREM1, HIPK2, HOXB3, IGFBP4, IL6, INHBA, ITGB1BP1, JCAD, LAD1, MET, NR4A1, NRP1, PTX3, RAMP2, SFRP1, SLIT2, SNAI2, SNAI3, SOX9, SRF, SRGN, THBS1, TNC, TWIST2, ZEB1 (PMID 34036453)
- CXCL14 (PMID 19879285)

The compound affects the expression of mRNA:
- CD34, COL6A1, DDR2, ECM1, FGF18, IL1B, ISL1, ITGB3, ITM2A, JAM2, KRT7, MYO1D, NRP2, TIMP4, TNS1, TWIST1 (PMID 34036453)

The compound results in increased expression of protein:
- EREG, MET, SNAI2, SOX9, TWIST1, TWIST2 (PMID 34036453)

The compound results in increased phosphorylation of protein:
- MAPK1, MAPK3, STAT3 (PMID 34036453)

The compound results in decreased expression of protein:
- CDH1, TP53 (PMID 34036453)

The compound results in increased secretion of protein:
- CXCL8 (PMID 19879285)
- IL6 (PMID 34036453)

The compound binds to protein:
- NQO1 (PMID 20545351)

The compound results in increased mutagenesis of gene:
- TP53 (PMID 18765419)

Interactions in context:
- the compound binds to and results in increased activity of AHR protein (PMID 28186253)
- AKR1C1 protein results in increased reduction of the compound (PMID 30406992)
- [AKR1C1 protein results in increased reduction of the compound] which results in increased chemical synthesis of 3-aminobenzanthrone (PMID 30406992)
- [AKR1C1 protein results in increased reduction of the compound] which results in increased chemical synthesis of N-hydroxy-3-aminobenzanthrone (PMID 30406992)
- AKR1C2 protein results in increased reduction of the compound (PMID 30406992)
- [AKR1C2 protein results in increased reduction of the compound] which results in increased chemical synthesis of 3-aminobenzanthrone (PMID 30406992)
- [AKR1C2 protein results in increased reduction of the compound] which results in increased chemical synthesis of N-hydroxy-3-aminobenzanthrone (PMID 30406992)
- AKR1C3 protein results in increased reduction of the compound (PMID 30406992)
- [AKR1C3 protein results in increased reduction of the compound] which results in increased chemical synthesis of 3-aminobenzanthrone (PMID 30406992)
- [AKR1C3 protein results in increased reduction of the compound] which results in increased chemical synthesis of N-hydroxy-3-aminobenzanthrone (PMID 30406992)
- the compound results in increased expression of and results in increased phosphorylation of AKT1 protein (PMID 34036453)
- EREG protein affects the reaction [the compound results in increased phosphorylation of AKT1 protein] (PMID 34036453)
- CYP1A1 protein affects the reaction [the compound results in increased abundance of Reactive Oxygen Species] (PMID 17477947)
- EREG protein affects the reaction [the compound results in increased expression of SOX9 protein] (PMID 34036453)
- EREG protein affects the reaction [the compound results in increased expression of TWIST2 protein] (PMID 34036453)
- EREG protein affects the reaction [the compound results in increased phosphorylation of MAPK1 protein] (PMID 34036453)
- EREG protein affects the reaction [the compound results in increased phosphorylation of MAPK3 protein] (PMID 34036453)
- EREG protein affects the reaction [the compound results in increased phosphorylation of STAT3 protein] (PMID 34036453)
- [NAT2 protein co-treated with the compound] results in increased mutagenesis of HPRT1 gene (PMID 17483118)
- [SULT1A1 protein co-treated with the compound] results in increased mutagenesis of HPRT1 gene (PMID 17483118)
- IL6 protein affects the reaction [the compound results in increased phosphorylation of MAPK1 protein] (PMID 34036453)
- IL6 protein affects the reaction [the compound results in increased phosphorylation of MAPK3 protein] (PMID 34036453)
- IL6 protein affects the reaction [the compound results in increased phosphorylation of STAT3 protein] (PMID 34036453)
- NAT1 protein results in increased activity of the compound (PMID 15805261)
- [NQO1 protein co-treated with NADP co-treated with Acetyl Coenzyme A co-treated with NAT1 protein] results in increased activity of and results in increased reduction of the compound (PMID 20545351)
- [NAT2 protein co-treated with Acetyl Coenzyme A] promotes the reaction [[NQO1 protein co-treated with NADP] results in increased activity of and results in increased reduction of the compound] (PMID 20545351)
- [NAT2 protein co-treated with Acetyl Coenzyme A] promotes the reaction [[SULT1A2 protein co-treated with Phosphoadenosine Phosphosulfate] results in increased activity of and results in increased reduction of the compound] (PMID 20545351)
- NAT2 protein results in increased activity of the compound (PMID 15805261)
- NAT2 protein results in increased susceptibility to the compound (PMID 17483118)
- NFE2L2 protein affects the metabolism of the compound (PMID 31746589)
- [NFE2L2 protein affects the metabolism of the compound] which affects the abundance of 3-aminobenzanthrone (PMID 31746589)
- NFE2L2 protein affects the susceptibility to the compound (PMID 31746589)
- [NQO1 protein co-treated with NADP co-treated with Phosphoadenosine Phosphosulfate co-treated with SULT1A1 protein] results in increased activity of and results in increased reduction of the compound (PMID 20545351)
- [NQO1 protein co-treated with NADP] results in increased activity of and results in increased reduction of the compound (PMID 20545351)
- NQO1 protein results in increased activity of the compound (PMID 15805261)
- NQO1 protein results in increased metabolism of the compound (PMID 28922594)
- NQO1 protein results in increased reduction of the compound (PMID 30406992)
- [NQO1 protein results in increased reduction of the compound] which results in increased chemical synthesis of 3-aminobenzanthrone (PMID 30406992)
- [NQO1 protein results in increased reduction of the compound] which results in increased chemical synthesis of N-hydroxy-3-aminobenzanthrone (PMID 30406992)
- [POR protein co-treated with NADP] results in increased activity of and results in increased reduction of the compound (PMID 20545351)
- POR protein results in increased activity of and results in increased reduction of the compound (PMID 20545351)
- SULT1A1 protein results in increased activity of the compound (PMID 15805261)
- SULT1A1 protein results in increased susceptibility to the compound (PMID 17483118)
- SULT1A2 protein results in increased activity of the compound (PMID 15805261)

Effects on cell and tissue processes:
- the compound results in increased angiogenesis, in Lung, Epithelial Cells, Cell Line (PMID 34036453)
- the compound results in increased apoptotic process, in Lung, Epithelial Cells, Cell Line (PMID 34036453)
- the compound results in increased cell chemotaxis, in Lung, Epithelial Cells, Cell Line (PMID 34036453)
- [NFE2L2 protein affects the susceptibility to the compound] which affects cell death, in A549 Cells (PMID 31746589)
- the compound results in decreased cell population proliferation, in Urinary Bladder, Cell Line, Tumor (PMID 28922594)
- the compound results in decreased cell population proliferation, in Lung, Epithelial Cells, Cell Line (PMID 34036453)
- the compound results in decreased cellular metabolic process, in Lung, Epithelial Cells, Cell Line (PMID 34036453)
- [NFE2L2 protein affects the susceptibility to the compound] which affects cellular metabolic process, in A549 Cells (PMID 31746589)
- the compound results in increased epithelial tube formation, in Lung, Epithelial Cells, Cell Line (PMID 34036453)
- the compound results in increased reactive oxygen species biosynthetic process, in Urinary Bladder, Cell Line, Tumor (PMID 28922594)
- the compound affects reactive oxygen species metabolic process, in Lung, Epithelial Cells, Cell Line, Intracellular Space (PMID 34036453)
- [the compound affects reactive oxygen species metabolic process] which results in increased abundance of Reactive Oxygen Species, in Lung, Epithelial Cells, Cell Line, Intracellular Space (PMID 34036453)
- the compound affects regulation of mitochondrial membrane potential, in Urinary Bladder, Cell Line, Tumor (PMID 28922594)

Compound: 3-nitrobenzanthrone (MeSH C117220)
